(1,4)-β-xylan degradation

Organism: Arabidopsis thaliana
Source: AraCyc 15.0

Identifier: PWY-6717
Synonyms: xylan degradation I
Pathway class: Glycan Degradation; Xylan Degradation
Linked pathways: xylan -> xylan biosynthesis
Evidence: experimental
References: PMID 17615411, 15181203

Summary:
Xylan is found in the cell walls of plants and some green and red algae, and is the major constituent of hemicellulose.

By far the more common type of xylan is a (1→4)-β-D-xylan, a linear polymer of β-D-xylopyranose residues linked by (1→4) glycosidic bonds. This polysaccharide backbone is often decorated by additional sugars, forming complex polymers such as arabinoxylan and glucuronoxylan. Arabinoxylans have been identified in wheat, rye, barley, oat, rice, sorghum, as well as in some other plants: pangola grass, bamboo shoots and rye grass. Glucuronoxylans and glucuronoarabinoxylans are located mainly in the secondary wall and function as an adhesive by forming covalent and non-covalent bonds with lignin, cellulose and other polymers essential to the integrity of the cell wall.

Angiosperm (hardwood) glucuronoxylans also have a high rate of substitution (70–80%) by acetyl groups, at position 2 and/or 3 of the β-D-xylopyranosyl

The degradation of cell wall is immensely important in industrial production as a supplement in animal feed, food and beverages, textiles, bleaching and production of biofuels. 

The main enzymes involved in xylan degradation are the xylanases. These enzymes are produced mainly by microorganisms that break down plant cell walls, but are also present in marine algae, protozoans, crustaceans, insects, snails and seeds of land plants [PMID 9118232]. The principle source of xylanases for the industry are filamentous fungi, since they secrete these enzymes into the medium and their xylanase levels are very high [PMID 15944805]. In recent years there has been a focus on xylanases from extremophiles that can withstand high temperatures and extreme pH found during industrial processes [PMID 21120468].

Due to the complex structure of xylan polymers, degradation requires a number of different types of enzymes working in tandem. These include endoxylanases (EC 3.2.1.8, endo-1,4-β-xylanase; EC 3.2.1.136, glucuronoarabinoxylan endo-1,4-β-xylanase), β-xylosidases (EC 3.2.1.156, oligosaccharide reducing-end xylanase; EC 3.2.1.37, xylan 1,4-β-xylosidase), ferulate esterases (EC 3.1.1.73), acetylxylan esterases (EC 3.1.1.72), α-glucuronidases (EC 3.2.1.139), arabinases (EC 3.2.1.99 and arabinofuranosidases (EC 3.2.1.55).

Reaction steps:
1. a (1→4)-β-D-xylan => a (1->4)-β-D-xylan oligosaccharide (RXN-14889)
   no enzyme is linked to this step in the database
2. a (1->4)-β-D-xylan oligosaccharide => β-D-xylopyranose (RXN-14890)
   no enzyme is linked to this step in the database
